NRK (Nik related kinase)
Signalling relations curated in SPIKE. Organism: Homo sapiens.

Interacts with: OTX2 (IP) [PMID 16713569]; U2AF2 (IP) [PMID 16713569]; COPS5 (IP) [PMID 16713569]; DNAJA3 (IP) [PMID 16713569]